SLC10A1, solute carrier family 10 (sodium/bile acid cotransporter), member 1 (Homo sapiens)
============================================================

Lipid-related gene in the LIPID MAPS Proteome Database (LMP001702). Gene ID 6554. UniProt Q14973.

Synonyms: NTCP
Map Location: 14q24.1
Summary: The protein encoded by this gene belongs to the sodium/bile acid cotransporter family, which are integral membrane glycoproteins that participate in the enterohepatic circulation of bile acids. Two homologous transporters are involved in the reabsorption of bile acids; the ileal sodium/bile acid cotransporter with an apical cell localization that absorbs bile acids from the intestinal lumen, bile duct and kidney, and the liver-specific sodium/bile acid cotransporter, represented by this protein, that is found in the basolateral membranes of hepatocytes. Bile acids are the catabolic product of cholesterol metabolism, hence this protein is important for cholesterol homeostasis. [provided by RefSeq, Oct 2011]
KEGG pathways: Bile secretion
Reactome pathways: Recycling of bile acids and salts
GO function: bile acid:sodium symporter activity (IEA)
GO component: integral component of membrane (IEA)
Domains: Bile acid:sodium symporter; Bile acid:sodium symporter/arsenical resistance protein Acr3